MNXR149072: beta-ketoacyl-[acyl-carrier-protein] synthase I

Reaction: CO2 + 3-Oxodecanoyl-[acp] + acyl carrier protein = octanoyl-[acyl-carrier protein] + Malonyl-[acyl-carrier protein]
Not balanced or not checked.
Compounds:
- CO2 (MNXM13; chebi:16526), CO2, charge 0, SMILES O=C=O
- 3-Oxodecanoyl-[acp] (MNXM728592; chebi:1634), C10H17O2S*, charge 0, SMILES [*]SC(=O)CC(=O)CCCCCCC
- acyl carrier protein (named as in the source reaction)
- octanoyl-[acyl-carrier protein] (MNXM728538; chebi:7725), C8H15OS*, charge 0, SMILES [*]SC(=O)CCCCCCC
- Malonyl-[acyl-carrier protein] (MNXM731938; sabiorkM:5446), C3H3O4*, charge 0, SMILES [*]OC(=O)CC(=O)O
EC numbers: 2.3.1.41 (beta-ketoacyl-[acyl-carrier-protein] synthase I)

The same reaction in each source database:
- SABIO-RK 4598: Malonyl-[acyl-carrier protein] + Octanoyl-[acp] = CO2 + Holo-[acyl-carrier protein] + 3-Oxodecanoyl-[acp]
